MNXR197528: thiosulfate reductase (cytochrome)

Reaction: thiosulfate (MNXM1094289) + 2 a reduced type I cytochrome c3 (MNXM1563151) = hydrogen sulfide (MNXM1366460) + 2 an oxidized type I cytochrome c3 (MNXM1563150) + sulfite (MNXM726339)
Mass and charge balanced.
Compounds:
- thiosulfate (MNXM1094289; chebi:33542), HO3S2, charge -1, SMILES [H]SS(=O)(=O)[O-]
- a reduced type I cytochrome c3 (MNXM1563151; metacycM:Type-I-Cytochromes-c3-Reduced), C34H32FeN4O4S2*2, charge -2, SMILES [*]SC(C)C1=C(C)C2=CC3=C(C(C)S[*])C(C)=C4C=C5C(C)=C(CCC(=O)[O-])C6=[N+]5[Fe-2]5(N7C(=CC1=[N+]25)C(C)=C(CCC(=O)[O-])C7=C6)N43
- hydrogen sulfide (MNXM1366460; chebi:29919), HS, charge -1, SMILES [H][S-]
- an oxidized type I cytochrome c3 (MNXM1563150; metacycM:Type-I-Cytochromes-c3-Oxidized), C34H32FeN4O4S2*2, charge -1, SMILES [*]SC(C)C1=C(C)C2=CC3=C(C(C)S[*])C(C)=C4C=C5C(C)=C(CCC(=O)[O-])C6=[N+]5[Fe-]5(N7C(=CC1=[N+]25)C(C)=C(CCC(=O)[O-])C7=C6)N43
- sulfite (MNXM726339; chebi:17359), O3S, charge -2, SMILES O=S([O-])[O-]
EC numbers: 1.8.2.5 (thiosulfate reductase (cytochrome))

The same reaction in each source database:
- MetaCyc RXN-8339: sulfite + hydrogen sulfide + 2 an oxidized type I cytochrome c3 <= thiosulfate + 2 a reduced type I cytochrome c3 + H+
